cinobufotalin
Homo sapiens, Comparative Toxicogenomics Database, MeSH C063451

Cinobufotalin results in increased cleavage of protein:
- CASP2, CASP3, CASP8, CASP9 (PMID 22898211)

Cinobufotalin results in increased activity of protein:
- BAX, BID (PMID 22898211)

Cinobufotalin results in decreased expression of protein:
- JUN (PMID 38477013)
- TYMS (PMID 39949800)

Cinobufotalin results in decreased phosphorylation of protein:
- AKT1 (PMID 38477013)

Cinobufotalin results in increased expression of protein:
- FAS (PMID 22898211)

Cinobufotalin results in increased expression of mRNA:
- MIR2110 (PMID 38477013)

Interactions in context:
- MIR2110 affects the reaction [cinobufotalin results in decreased phosphorylation of AKT1 protein] (PMID 38477013)

Effects on cell and tissue processes:
- cinobufotalin results in decreased cellular metabolic process, in HL-60 Cells (PMID 35447139)
- cinobufotalin results in increased negative regulation of cell population proliferation, in Hep G2 Cells (PMID 39949800)
- cinobufotalin results in increased negative regulation of cell population proliferation, in Liver, Tumor Cells, Cultured (PMID 39949800)
